Enzyme: atrazine chlorohydrolase
EC 3.8.1.8
Class: Hydrolases > Acting on halide bonds > In carbon-halide compounds
Systematic name: atrazine chlorohydrolase
Also called: AtzA

Reaction:
- atrazine + H2O = hydroxyatrazine + chloride

Reactions in KEGG:
- Melamine + H2O <=> Ammeline + Ammonia (R06968)
- Deisopropyldeethylatrazine + H2O <=> 2-Chloro-4-hydroxy-6-amino-1,3,5-triazine + Ammonia (R05569)
- Atrazine + H2O <=> Hydroxyatrazine + Hydrochloric acid (R05558)

Substrates:
- atrazine; H2O

Products:
- hydroxyatrazine; chloride

Pathways:
- Atrazine degradation (map00791)
- Metabolic pathways (map01100)
- Microbial metabolism in diverse environments (map01120)

Comment:
- Involved in the degradation of the herbicide atrazine, 2-chloro-4-(ethylamino)-6-(isopropylamino)-1,3,5-triazine, in bacteria.

Orthologs:
- atrazine chlorohydrolase (atzA, K05394)

History:
- EC 3.8.1.8 created 2000, modified 2011

References:
- de Souza ML et al. Cloning, characterization, and expression of a gene region from Pseudomonas sp. strain ADP involved in the dechlorination of atrazine. Appl Environ Microbiol 61:3373-8 (1995) PMID:7574646
- de Souza ML et al. Atrazine chlorohydrolase from Pseudomonas sp. strain ADP: gene sequence, enzyme purification, and protein characterization. J Bacteriol 178:4894-900 (1996) PMID:8759853
